RPP1A (SGD:S000002239)
Organism: Saccharomyces cerevisiae S288C
Type: Gene Ontology causal activity model

Annotated activities:
- RPP1A acts in cytoplasmic translation [PMID 1601875]
- RPP1A has protein kinase activator activity [PMID 24391917]
- RPP1A has structural constituent of ribosome [PMID 22096102]
Other statements:
- RPP1A (part of cytosolic large ribosomal subunit) [PMID 22096102]